Reaction: 4-methyl-hexanoyl-ACP (MNXM1091967) + carboxyacetyl-[acyl-carrier protein] (MNXM731937) = 6-methyl-3-oxo-octanoyl-ACP (MNXM1092001) + CO2 (MNXM13) + acyl carrier protein
Not balanced or not checked.

The same reaction in each source database:
- BiGG: Acyl carrier protein + CO2 CO2 + 6-methyl-3-oxo-octanoyl-ACP = H+ + Malonyl-[acyl-carrier protein] + 4-methyl-hexanoyl-ACP

Names: 4-methyl-hexanoyl-ACP malonyl-acyl-carrier-protein C-acyltransferase decarboxylating

Source identifiers: BiGG 4MHEAMA
MetaNetX MNXR154031
